Organism: Desulfovibrio salexigens DSM 2638
Source: RegPrecise 3
Regulator type: Transcription factor
Size: 8 genes in 1 operons
Method: comparative genomics reconstruction; positions are relative to the first gene's start codon

Regulated operons:
- Desal_0359-Desal_0358-Desal_0357-Desal_0356-Desal_0355-Desal_0354-Desal_0353-Desal_0352. Sites: ATCTGGTCCAACCAGAC at -286 (score 4.8); ATCTGGTTGGACCAGTT at -122 (score 5.3); AACTGGTTGGACCAGAT at -17 (score 5.8). Genes: Desal_0359: Transcriptional regulator, GntR family; Desal_0358: hypothetical protein; Desal_0357: membrane protein, putative; Desal_0356: Metal-dependent hydrolases of the beta-lactamase superfamily II; Desal_0355: cobalamin synthesis protein/P47K family; Desal_0354: MotA/TolQ/ExbB proton channel family protein; Desal_0353: biopolymer transport protein, ExbD/TolR family; Desal_0352: TonB domain protein.

Regulon: DVU2802 regulon
Regulator family: GntR/Others
Regulator locus tag: Desal_0359
Regulog: DVU2802 - Desulfovibrionales
